MNXR194257: reaction in the MetaNetX namespace

Reaction: hexanoyl-CoA (MNXM1103616) + 3 malonyl-CoA (MNXM1106093) + 3 H(+) (MNXM1) = 2,4,6-trihydroxyphenylhexan-1-one (MNXM1115709) + 3 CO2 (MNXM13) + 4 CoA (MNXM727276)
Mass and charge balanced.
Compounds:
- hexanoyl-CoA (MNXM1103616; chebi:62620), C27H42N7O17P3S, charge -4, SMILES CCCCCC(=O)SCCNC(=O)CCNC(=O)[C@H](O)C(C)(C)COP(=O)([O-])OP(=O)([O-])OC[C@H]1O[C@@H](N2C=NC3=C2N=CN=C3N)[C@H](O)[C@@H]1OP(=O)([O-])[O-]
- malonyl-CoA (MNXM1106093; chebi:57384), C24H33N7O19P3S, charge -5, SMILES CC(C)(COP(=O)([O-])OP(=O)([O-])OC[C@H]1O[C@@H](N2C=NC3=C2N=CN=C3N)[C@H](O)[C@@H]1OP(=O)([O-])[O-])[C@@H](O)C(=O)NCCC(=O)NCCSC(=O)CC(=O)[O-]
- H(+) (MNXM1; mnx:PROTON), H, charge 1, SMILES [H+]
- 2,4,6-trihydroxyphenylhexan-1-one (MNXM1115709; chebi:150865), C12H16O4, charge 0, SMILES CCCCCC(=O)C1=C(O)C=C(O)C=C1O
- CO2 (MNXM13; chebi:16526), CO2, charge 0, SMILES O=C=O
- CoA (MNXM727276; chebi:57287), C21H32N7O16P3S, charge -4, SMILES CC(C)(COP(=O)([O-])OP(=O)([O-])OC[C@H]1O[C@@H](N2C=NC3=C2N=CN=C3N)[C@H](O)[C@@H]1OP(=O)([O-])[O-])[C@@H](O)C(=O)NCCC(=O)NCCS

The same reaction in each source database:
- Rhea 64352: hexanoyl-CoA + 3 malonyl-CoA + 3 H(+) = 2,4,6-trihydroxyphenylhexan-1-one + 3 CO2 + 4 CoA
